Organism: Arabidopsis thaliana
Source: AGRIS AtRegNet

Activated targets (1):
- AT4G29461: direct, PMID 26872838

Regulon: AT3G13040 regulon
Regulator gene: myb-like HTH transcriptional regulator family protein
